Pathway figure: Alterations in Lysosome Homeostasis in Lipid-Related Disorders: Impact on Metabolic Tissues and Immune Cells
Paper: Alterations in Lysosome Homeostasis in Lipid-Related Disorders: Impact on Metabolic Tissues and Immune Cells. Fernanda Cabrera-Reyes, et al. Front Cell Dev Biol. 2021;9:790568. PMC8703004, F2
Candidate Homo sapiens genes, from OCR of the figure and alias matching: APC, BCR, CD36, IMPACT

Caption: Lysosomes are required for antigen processing in B cells: impact of lipid-related disorders. (1) The interaction of the B cell receptor (BCR) with antigens tethered at the surface of an antigen presenting cell (APC) gives rise to an immune synapse. Activation of the BCR triggers signaling cascades which induce extensive remodeling of the actin cytoskeleton at the synaptic interface, promoting membrane extensions and efficient BCR-antigen internalization into late endosomal compartments. (2) BCR-antigen converges into lysosomes which contain the accessory molecules, such as GILT, H2DM, proteases and MHC class II. MHC class II molecules are associated with the invariant chain, which undergoes proteolysis by cathepsin S generating a smaller fragment called CLIP. Subsequently, the H2DM chaperone catalyzes the exit of CLIP and the loading of antigenic peptides into the MHC-II pocket. (3) Next, MHC-II molecules are transported to the surface of the B cell to be presented to the CD4+ T lymphocyte to promote B-T cell cooperation. We speculate that B cells that infiltrate the inflamed adipose and liver tissue in lipid-related disorders could also present lysosomal dysfunction resulting in lower cathepsin S levels or activity. Moreover, B cells might exhibit permeabilization of their lysosome membrane, similarly to observations in other cell types in lipid-related disorders. We suggest that in obesity there could also be an increase in the expression of CD36, which may be enhanced upon B cell activation. This might impact in autophagy, enhancing the canonical pathway and diminishing noncanonical autophagy. Such defects could impact the capacity of B cells to extract and process antigens, which relies on lysosome integrity. However, these functions remain to be evaluated and the question that arises is how are lysosomes in B cells affected by an excess of nutrients in obesity and LSDs?
